# Metabolic pathways (part 9 of 40)
KEGG reference pathway map01100

N-glycan biosynthesis, complex type (module M00075):
Step 9: (Gal)2 (GlcNAc)4 (LFuc)1 (Man)3 (Asn)1 <=> DS 3. Reaction R05990: 2 CMP-N-acetylneuraminate + G00017 <=> 2 CMP + DS 3 [EC 2.4.3.1]. Catalysed by beta-galactoside alpha-2,6-sialyltransferase (sialyltransferase 1) (ST6GAL1, K00778).

Heparan sulfate degradation (module M00078):
Step 1: Heparan sulfate <=> (GlcA)2 (GlcN)1 (GlcNAc)1 (LIdoA)1 (S)4. Reaction R07811: Heparan sulfate + H2O <=> Heparan sulfate + G13034 [EC 3.2.1.166, 3.2.1.-]. Catalysed by heparanase (HPSE, K07964); heparanase 2 (HPSE2, K07965).
Step 2: (GlcA)2 (GlcN)1 (GlcNAc)1 (LIdoA)1 (S)4 <=> (GlcA)2 (GlcN)1 (GlcNAc)1 (LIdoA)1 (S)3. Reaction R07812: G13034 + H2O <=> G13035 + Sulfate [EC 3.1.6.13]. Catalysed by iduronate 2-sulfatase (IDS, K01136).
Step 3: (GlcA)2 (GlcN)1 (GlcNAc)1 (LIdoA)1 (S)3 <=> (GlcA)2 (GlcN)1 (GlcNAc)1 (S)3. Reaction R07813: G13035 + H2O <=> G13036 + L-Iduronic acid [EC 3.2.1.76]. Catalysed by L-iduronidase (IDUA, K01217).
Step 4: (GlcA)2 (GlcN)1 (GlcNAc)1 (S)3 <=> (GlcA)2 (GlcN)1 (GlcNAc)1 (S)2. Reaction R07814: G13036 + H2O <=> G13037 + Sulfate [EC 3.10.1.1]. Catalysed by N-sulfoglucosamine sulfohydrolase (SGSH, K01565).
Step 5: (GlcA)2 (GlcN)1 (GlcNAc)1 (S)2 <=> (GlcA)2 (GlcNAc)2 (S)2. Reaction R07815: Acetyl-CoA + G13037 <=> CoA + G13038 [EC 2.3.1.78]. Catalysed by heparan-alpha-glucosaminide N-acetyltransferase (HGSNAT, K10532).
Step 6: (GlcA)2 (GlcNAc)2 (S)2 <=> (GlcA)2 (GlcNAc)1 (S)2. Reaction R07816: G13038 + H2O <=> G13039 + N-Acetyl-D-glucosamine [EC 3.2.1.50]. Catalysed by alpha-N-acetylglucosaminidase (NAGLU, K01205).
Step 7: (GlcA)2 (GlcNAc)1 (S)2 <=> (GlcA)2 (GlcNAc)1 (S)1. Reaction R07817: G13039 + H2O <=> G13040 + Sulfate [EC 3.1.6.18]. Enzyme: glucuronate-2-sulfatase.
Step 8: (GlcA)2 (GlcNAc)1 (S)1 <=> (GlcA)1 (GlcNAc)1 (S)1. Reaction R07818: G13040 + H2O <=> G09660 + D-Glucuronate [EC 3.2.1.31]. Catalysed by beta-glucuronidase (uidA, GUSB, K01195).
Step 9: (GlcA)1 (GlcNAc)1 (S)1 <=> (GlcA)1 (GlcNAc)1. Reaction R07819: G09660 + H2O <=> G02632 + Sulfate [EC 3.1.6.14]. Catalysed by N-acetylglucosamine-6-sulfatase (GNS, K01137).

Chlortetracycline biosynthesis, pretetramide => chlortetracycline (module M00823):
Step 1: Pretetramid <=> 6-Methylpretetramide. Reaction R09189 (oxyF), as in step 1 of module M00780.
Step 2: 6-Methylpretetramide <=> 4-Hydroxy-6-methylpretetramide. Reaction R05463 (oxyE), as in step 2 of module M00780.
Step 3: 4-Hydroxy-6-methylpretetramide <=> 4-Keto-anhydrotetracycline. Reaction R05462 (oxyL), as in step 3 of module M00780.
- Alternative to steps 2-3: 6-Methylpretetramide <=> 4-Keto-anhydrotetracycline. Reaction R09190 (oxyL), as in the alternative to steps 2-3 of module M00780.
Step 4: 4-Keto-anhydrotetracycline <=> 4-Amino-anhydrotetracycline. Reaction R09197 (oxyQ), as in step 4 of module M00780.
Step 5: 4-Amino-anhydrotetracycline <=> Anhydrotetracycline. Reaction R09191 (oxyT), as in step 5 of module M00780.
Step 6: Anhydrotetracycline <=> 5a,11a-Dehydrotetracycline. Reaction R04060 (oxyS), as in step 6 of module M00780.
Step 7: 5a,11a-Dehydrotetracycline <=> Tetracycline. Reaction R05459 (oxyR), as in step 7 of module M00780.
Step 8: Tetracycline <=> Chlortetracycline. Reaction R11478: Tetracycline + FADH2 + Cl- + Oxygen + H+ <=> Chlortetracycline + FAD + 2 H2O [EC 1.14.19.49]. Catalysed by tetracycline 7-halogenase / FADH2 O2-dependent halogenase (ctcP, cts4, K14257).

Fumitremorgin alkaloid biosynthesis, tryptophan + proline => fumitremorgin C/A (module M00786):
Step 1: L-Tryptophan + L-Proline <=> Brevianamide F. Reaction R10661: L-Tryptophan + L-Proline + 2 ATP <=> Brevianamide F + 2 AMP + 2 Diphosphate. Catalysed by brevianamide F synthase (FTMA, K18281).
Step 2: Brevianamide F <=> Tryprostatin B. Reaction R10340: Dimethylallyl diphosphate + Brevianamide F <=> Diphosphate + Tryprostatin B [EC 2.5.1.106]. Catalysed by tryprostatin B synthase (FTMPT1, K14132).
Step 3: Tryprostatin B <=> 6-Hydroxytryprostatin B. Reaction R10321: Tryprostatin B + [Reduced NADPH---hemoprotein reductase] + Oxygen <=> 6-Hydroxytryprostatin B + [Oxidized NADPH---hemoprotein reductase] + H2O [EC 1.14.14.118, 1.14.13.176]. Catalysed by tryprostatin B 6-hydroxylase (FTMC, CYP5076C, K17475).
Step 4: 6-Hydroxytryprostatin B <=> Tryprostatin A. Reaction R10588: S-Adenosyl-L-methionine + 6-Hydroxytryprostatin B <=> S-Adenosyl-L-homocysteine + Tryprostatin A [EC 2.1.1.293]. Catalysed by 6-hydroxytryprostatin B O-methyltransferase (FTMD, K18280).
Step 5: Tryprostatin A <=> Fumitremorgin C. Reaction R10416: Tryprostatin A + [Reduced NADPH---hemoprotein reductase] + Oxygen <=> Fumitremorgin C + [Oxidized NADPH---hemoprotein reductase] + 2 H2O [EC 1.14.19.71, 1.14.21.10]. Catalysed by fumitremorgin C synthase (FTME, CYP5066A, K17827).
Step 6: Fumitremorgin C <=> 12alpha,13alpha-Dihydroxyfumitremorgin C. Reaction R10414: Fumitremorgin C + 2 [Reduced NADPH---hemoprotein reductase] + 2 Oxygen <=> 12alpha,13alpha-Dihydroxyfumitremorgin C + 2 [Oxidized NADPH---hemoprotein reductase] + 2 H2O [EC 1.14.14.119, 1.14.13.177]. Catalysed by fumitremorgin C monooxygenase (FTMG, CYP5067A, K17826).
Step 7: 12alpha,13alpha-Dihydroxyfumitremorgin C <=> Fumitremorgin B. Reaction R10457: Dimethylallyl diphosphate + 12alpha,13alpha-Dihydroxyfumitremorgin C <=> Diphosphate + Fumitremorgin B [EC 2.5.1.110]. Catalysed by 12alpha,13alpha-dihydroxyfumitremorgin C prenyltransferase (FTMPT2, K14134).
Step 8: Fumitremorgin B <=> Verruculogen. Reaction R10445: Fumitremorgin B + 2-Oxoglutarate + 2 Oxygen + Reduced acceptor <=> Verruculogen + Succinate + CO2 + H2O + Acceptor [EC 1.14.11.38]. Catalysed by verruculogen synthase (FTMF, K17825).
Step 9: Verruculogen <=> Fumitremorgin A. Reaction R10341: Dimethylallyl diphosphate + Verruculogen <=> Diphosphate + Fumitremorgin A [EC 2.5.1.107]. Catalysed by verruculogen prenyltransferase (FTMPT3, K18279).

Tetrahydrofolate biosynthesis, mediated by ribA and trpF, GTP => THF (module M00840):
Step 1: GTP <=> 2,5-Diamino-6-(5-phospho-D-ribosylamino)pyrimidin-4(3H)-one. Reaction R00425 (ribA, ribBA), as in step 1 of module M00125.
Step 2: 2,5-Diamino-6-(5-phospho-D-ribosylamino)pyrimidin-4(3H)-one <=> Dihydroneopterin phosphate. Reaction R11072: 2,5-Diamino-6-(5-phospho-D-ribosylamino)pyrimidin-4(3H)-one <=> Dihydroneopterin phosphate + H2O [EC 4.2.1.160]. Catalysed by 2,5-diamino-6-(5-phospho-D-ribosylamino)pyrimidin-4(3H)-one isomerase/dehydratase (trpF, K22100).
Step 3: Dihydroneopterin phosphate <=> 7,8-Dihydroneopterin. Reaction R04621, as in step 6 of module M00126.
Step 4: 7,8-Dihydroneopterin <=> 6-(Hydroxymethyl)-7,8-dihydropterin. Reaction R03504 (folB, mptD, FOL1, sulD), as in step 7 of module M00126.
Step 5: 6-(Hydroxymethyl)-7,8-dihydropterin <=> 6-Hydroxymethyl-7,8-dihydropterin diphosphate. Reaction R03503 (folK, mptE, FOL1, sulD, folKP), as in step 8 of module M00126.
Step 6: From the product of step 4: 6-(Hydroxymethyl)-7,8-dihydropterin <=> Dihydropteroate. Reaction R03066 (folP, FOL1, folKP, sul2, sul3, sul1, folCP), as in step 9 of module M00126.
Step 7: From the product of step 5: 6-Hydroxymethyl-7,8-dihydropterin diphosphate <=> Dihydropteroate. Reaction R03067 (folP, FOL1, folKP, sul2, sul3, sul1, folCP), as in step 10 of module M00126.
Step 8: Dihydropteroate <=> Dihydrofolate. Reaction R02237 (FPGS, folC, DHFS, folC2, folCP), as in step 11 of module M00126.
Step 9: Dihydrofolate <=> Tetrahydrofolate. Reaction R00936 (DHFR, folM, DHFR-TS, dfrA1, dfrA12, dfrD, dfrA10, dfrA19, dfrB), as in step 12 of module M00126. Alternatively: Reaction R00939 (DHFR, folM, DHFR-TS, dfrA1, dfrA12, dfrD, dfrA10, dfrA19, dfrB), as in step 12 of module M00126.

Phenylacetate degradation, phenylaxetate => acetyl-CoA/succinyl-CoA (module M00878):
Step 1: Phenylacetic acid <=> Phenylacetyl-CoA. Reaction R02539: ATP + Phenylacetic acid + CoA <=> AMP + Diphosphate + Phenylacetyl-CoA [EC 6.2.1.30]. Catalysed by phenylacetate-CoA ligase (paaK, K01912).
Step 2: Phenylacetyl-CoA <=> 2-(1,2-Epoxy-1,2-dihydrophenyl)acetyl-CoA. Reaction R09838: Phenylacetyl-CoA + Oxygen + NADPH + H+ <=> 2-(1,2-Epoxy-1,2-dihydrophenyl)acetyl-CoA + H2O + NADP+ [EC 1.14.13.149]. Catalysed by ring-1,2-phenylacetyl-CoA epoxidase subunit PaaA (paaA, K02609); ring-1,2-phenylacetyl-CoA epoxidase subunit PaaB (paaB, K02610); ring-1,2-phenylacetyl-CoA epoxidase subunit PaaC (paaC, K02611); ring-1,2-phenylacetyl-CoA epoxidase subunit PaaD (paaD, K02612); ring-1,2-phenylacetyl-CoA epoxidase subunit PaaE (paaE, K02613).
Step 3: Reaction R09837: 2-(1,2-Epoxy-1,2-dihydrophenyl)acetyl-CoA <=> 2-Oxepin-2(3H)-ylideneacetyl-CoA [EC 5.3.3.18]. Catalysed by 2-(1,2-epoxy-1,2-dihydrophenyl)acetyl-CoA isomerase (paaG, K15866).
Step 4: 2-Oxepin-2(3H)-ylideneacetyl-CoA <=> 3-Oxo-5,6-dehydrosuberyl-CoA semialdehyde. Reaction R09836: 2-Oxepin-2(3H)-ylideneacetyl-CoA + H2O <=> 3-Oxo-5,6-dehydrosuberyl-CoA semialdehyde [EC 3.3.2.12]. Catalysed by oxepin-CoA hydrolase / 3-oxo-5,6-dehydrosuberyl-CoA semialdehyde dehydrogenase (paaZ, K02618).
Step 5: 3-Oxo-5,6-dehydrosuberyl-CoA semialdehyde <=> 3-Oxo-5,6-dehydrosuberyl-CoA. Reaction R09820: 3-Oxo-5,6-dehydrosuberyl-CoA semialdehyde + NADP+ + H2O <=> 3-Oxo-5,6-dehydrosuberyl-CoA + NADPH + H+ [EC 1.2.1.91]. Catalysed by oxepin-CoA hydrolase / 3-oxo-5,6-dehydrosuberyl-CoA semialdehyde dehydrogenase (paaZ, K02618).
Step 6: 3-Oxo-5,6-dehydrosuberyl-CoA <=> 5-Carboxy-2-pentenoyl-CoA. Reaction R09839: 3-Oxo-5,6-dehydrosuberyl-CoA + CoA <=> 5-Carboxy-2-pentenoyl-CoA + Acetyl-CoA [EC 2.3.1.223]. Catalysed by 3-oxo-5,6-didehydrosuberyl-CoA/3-oxoadipyl-CoA thiolase (paaJ, K02615); 2-(1,2-epoxy-1,2-dihydrophenyl)acetyl-CoA isomerase (paaG, K15866).
Step 7: 5-Carboxy-2-pentenoyl-CoA <=> (3S)-3-Hydroxyadipyl-CoA. Reaction R06942: 5-Carboxy-2-pentenoyl-CoA + H2O <=> (3S)-3-Hydroxyadipyl-CoA [EC 4.2.1.17]. Catalysed by enoyl-CoA hydratase (paaF, echA, K01692); 3-hydroxyacyl-CoA dehydrogenase / enoyl-CoA hydratase / 3-hydroxybutyryl-CoA epimerase (fadJ, K01782); 3-hydroxyacyl-CoA dehydrogenase / enoyl-CoA hydratase / 3-hydroxybutyryl-CoA epimerase / enoyl-CoA isomerase (fadB, K01825); enoyl-CoA hydratase (ECHS1, K07511); enoyl-CoA hydratase / 3-hydroxyacyl-CoA dehydrogenase / 3,2-trans-enoyl-CoA isomerase (EHHADH, K07514); enoyl-CoA hydratase / long-chain 3-hydroxyacyl-CoA dehydrogenase (HADHA, K07515).
Step 8: (3S)-3-Hydroxyadipyl-CoA <=> 3-Oxoadipyl-CoA. Reaction R06941: (3S)-3-Hydroxyadipyl-CoA + NAD+ <=> 3-Oxoadipyl-CoA + NADH + H+ [EC 1.1.1.157, 1.1.1.35]. Catalysed by 3-hydroxyacyl-CoA dehydrogenase (HADH, K00022); 3-hydroxybutyryl-CoA dehydrogenase (paaH, hbd, K00074); 3-hydroxyacyl-CoA dehydrogenase / enoyl-CoA hydratase / 3-hydroxybutyryl-CoA epimerase (fadJ, K01782); 3-hydroxyacyl-CoA dehydrogenase / enoyl-CoA hydratase / 3-hydroxybutyryl-CoA epimerase / enoyl-CoA isomerase (fadB, K01825); enoyl-CoA hydratase / 3-hydroxyacyl-CoA dehydrogenase / 3,2-trans-enoyl-CoA isomerase (EHHADH, K07514).
Step 9: 3-Oxoadipyl-CoA <=> Succinyl-CoA. Reaction R00829: Succinyl-CoA + Acetyl-CoA <=> CoA + 3-Oxoadipyl-CoA [EC 2.3.1.16, 2.3.1.174]. Catalysed by acetyl-CoA acyltransferase (fadA, fadI, K00632); 3-oxo-5,6-didehydrosuberyl-CoA/3-oxoadipyl-CoA thiolase (paaJ, K02615).

Betacyanin biosynthesis, L-tyrosine => amaranthin (module M00961):
Step 1: L-Tyrosine <=> 3,4-Dihydroxy-L-phenylalanine. Reaction R13031: L-Tyrosine + NADPH + Oxygen + H+ <=> 3,4-Dihydroxy-L-phenylalanine + NADP+ + H2O [EC 1.14.-.-]. Catalysed by tyrosine hydroxylase / L-DOPA oxygenase (CYP76AD1, K26037).
Step 2: 3,4-Dihydroxy-L-phenylalanine <=> 4,5-seco-Dopa. Reaction R08836: 3,4-Dihydroxy-L-phenylalanine + Oxygen <=> 4,5-seco-Dopa [EC 1.13.11.-]. Catalysed by 4,5-DOPA dioxygenase extradiol (DODA, K15777).
Step 3: 4,5-seco-Dopa => Betalamic acid. Reaction R08837: 4,5-seco-Dopa <=> Betalamic acid + H2O. Non-enzymatic.
Step 4: From the product of step 1: 3,4-Dihydroxy-L-phenylalanine <=> 2-Carboxy-2,3-dihydro-5,6-dihydroxyindole. Reaction R13032: 3,4-Dihydroxy-L-phenylalanine + NADPH + Oxygen + H+ <=> 2-Carboxy-2,3-dihydro-5,6-dihydroxyindole + NADP+ + 2 H2O [EC 1.14.-.-]. Catalysed by tyrosine hydroxylase / L-DOPA oxygenase (CYP76AD1, K26037).
Step 5: 2-Carboxy-2,3-dihydro-5,6-dihydroxyindole + Betalamic acid => Betanidin. Reaction R08821: 2-Carboxy-2,3-dihydro-5,6-dihydroxyindole + Betalamic acid <=> Betanidin + H2O. Non-enzymatic.
Step 6: Betanidin <=> Betanin. Reaction R08822: Betanidin + UDP-glucose <=> Betanin + UDP [EC 2.4.1.-]. Catalysed by betanidin 5-O-glucosyltransferase (K15774).
Step 7: From the product of step 4: 2-Carboxy-2,3-dihydro-5,6-dihydroxyindole <=> cyclo-Dopa 5-O-glucoside. Reaction R08816: 2-Carboxy-2,3-dihydro-5,6-dihydroxyindole + UDP-glucose <=> cyclo-Dopa 5-O-glucoside + UDP [EC 2.4.1.-]. Catalysed by cyclo-DOPA 5-O-glucosyltransferase (CDOPA5GT, K15776).
Step 8: cyclo-Dopa 5-O-glucoside + Betalamic acid => Betanin. Reaction R08820: cyclo-Dopa 5-O-glucoside + Betalamic acid <=> Betanin + H2O. Non-enzymatic.
Step 9: Betanin <=> Amaranthin. Reaction R08824: Betanin + UDP-glucuronate <=> Amaranthin + UDP [EC 2.4.1.-]. Catalysed by amaranthin synthetase (AMASY1, K26038).

Heme biosynthesis, bacteria, glutamyl-tRNA => coproporphyrin III => heme (module M00926):
Step 1: L-Glutamyl-tRNA(Glu) <=> (S)-4-Amino-5-oxopentanoate. Reaction R04109 (hemA), as in step 2 of module M00121.
Step 2: (S)-4-Amino-5-oxopentanoate <=> 5-Aminolevulinate. Reaction R02272 (hemL), as in step 3 of module M00121.
Step 3: 5-Aminolevulinate <=> Porphobilinogen. Reaction R00036 (hemB), as in step 4 of module M00121.
Step 4: Porphobilinogen <=> Hydroxymethylbilane. Reaction R00084 (hemC), as in step 5 of module M00121.
Step 5: Hydroxymethylbilane <=> Uroporphyrinogen III. Reaction R03165 (hemD, cobA-hemD, hemDX), as in step 6 of module M00121.
Step 6: Uroporphyrinogen III <=> Coproporphyrinogen III. Reaction R03197 (hemE), as in step 7 of module M00121.
Step 7: Coproporphyrinogen III <=> Coproporphyrin III. Reaction R04178: Coproporphyrinogen III + 3 Oxygen <=> Coproporphyrin III + 3 Hydrogen peroxide [EC 1.3.3.15]. Catalysed by protoporphyrinogen/coproporphyrinogen III oxidase (PPOX, hemY, K00231).
Step 8: Coproporphyrin III <=> Fe-coproporphyrin III. Reaction R11329: Fe-coproporphyrin III + 2 H+ <=> Coproporphyrin III + Fe2+ [EC 4.99.1.9]. Catalysed by protoporphyrin/coproporphyrin ferrochelatase (hemH, FECH, K01772).
Step 9: Fe-coproporphyrin III <=> Heme. Reaction R11522: Fe-coproporphyrin III + 2 Hydrogen peroxide <=> Heme + 2 CO2 + 4 H2O [EC 1.3.98.5]. Catalysed by hydrogen peroxide-dependent heme synthase (hemQ, K00435); hydrogen peroxide-dependent heme synthase (chdC, hemQ, K25033).

Riboflavin biosynthesis, fungi, GTP => riboflavin/FMN/FAD (module M00911):
Step 1: GTP <=> 2,5-Diamino-6-(5-phospho-D-ribosylamino)pyrimidin-4(3H)-one. Reaction R00425 (ribA, ribBA), as in step 1 of module M00125.
Step 2: 2,5-Diamino-6-(5-phospho-D-ribosylamino)pyrimidin-4(3H)-one => 2,5-Diamino-6-(5-phospho-D-ribitylamino)pyrimidin-4(3H)-one. Reaction R09375: 2,5-Diamino-6-(5-phospho-D-ribosylamino)pyrimidin-4(3H)-one + NADH + H+ <=> 2,5-Diamino-6-(5-phospho-D-ribitylamino)pyrimidin-4(3H)-one + NAD+ [EC 1.1.1.302]. Catalysed by 2,5-diamino-6-(ribosylamino)-4(3H)-pyrimidinone 5'-phosphate reductase (RIB7, arfC, K14654). Alternatively: Reaction R09376: 2,5-Diamino-6-(5-phospho-D-ribosylamino)pyrimidin-4(3H)-one + NADPH + H+ <=> 2,5-Diamino-6-(5-phospho-D-ribitylamino)pyrimidin-4(3H)-one + NADP+ [EC 1.1.1.302]. Catalysed by 2,5-diamino-6-(ribosylamino)-4(3H)-pyrimidinone 5'-phosphate reductase (RIB7, arfC, K14654).
Step 3: 2,5-Diamino-6-(5-phospho-D-ribitylamino)pyrimidin-4(3H)-one <=> 5-Amino-6-(5'-phospho-D-ribitylamino)uracil. Reaction R09377: 2,5-Diamino-6-(5-phospho-D-ribitylamino)pyrimidin-4(3H)-one + H2O <=> 5-Amino-6-(5'-phospho-D-ribitylamino)uracil + Ammonia. Catalysed by tRNA pseudouridine32 synthase / 2,5-diamino-6-(5-phospho-D-ribitylamino)-pyrimidin-4(3H)-one deaminase (RIB2, PUS8, K14655).
Step 4: 5-Amino-6-(5'-phospho-D-ribitylamino)uracil <=> 5-Amino-6-(1-D-ribitylamino)uracil. Reaction R07280 (FHY1, ybjI, yigB, 5-amino-6-(5-phospho-D-ribitylamino)uracil phosphatase, ycsE, PYRP2), as in step 4 of module M00125.
Step 5: New starting compound: D-Ribulose 5-phosphate <=> L-3,4-Dihydroxybutan-2-one 4-phosphate. Reaction R07281 (ribB, ribBA), as in step 5 of module M00125.
Step 6: 5-Amino-6-(1-D-ribitylamino)uracil + L-3,4-Dihydroxybutan-2-one 4-phosphate <=> 6,7-Dimethyl-8-(D-ribityl)lumazine. Reaction R04457 (ribH), as in step 6 of module M00125.
Step 7: 6,7-Dimethyl-8-(D-ribityl)lumazine <=> Riboflavin. Reaction R00066 (ribE), as in step 7 of module M00125.
Step 8: Riboflavin <=> FMN. Reaction R00549 (RFK, ribF, FHY), as in step 8 of module M00125.
Step 9: FMN <=> FAD. Reaction R00161 (FLAD1, ribF, ribL, RIBF), as in step 9 of module M00125.

NAD biosynthesis, tryptophan => quinolinate => NAD (module M00912):
Step 1: L-Tryptophan <=> L-Formylkynurenine. Reaction R00678: L-Tryptophan + Oxygen <=> L-Formylkynurenine [EC 1.13.11.11, 1.13.11.52]. Catalysed by tryptophan 2,3-dioxygenase (TDO2, kynA, K00453); indoleamine 2,3-dioxygenase (IDO, INDO, K00463).
Step 2: L-Formylkynurenine <=> L-Kynurenine. Reaction R01959: L-Formylkynurenine + H2O <=> Formate + L-Kynurenine [EC 3.5.1.9]. Catalysed by arylformamidase (AFMID, K01432); arylformamidase (kynB, K07130); kynurenine formamidase (BNA7, K14263).
Step 3: L-Kynurenine <=> 3-Hydroxy-L-kynurenine. Reaction R01960: L-Kynurenine + Oxygen + NADPH + H+ <=> 3-Hydroxy-L-kynurenine + NADP+ + H2O [EC 1.14.13.9]. Catalysed by kynurenine 3-monooxygenase (KMO, BNA4, K00486).
Step 4: 3-Hydroxy-L-kynurenine <=> 3-Hydroxyanthranilate. Reaction R02668: 3-Hydroxy-L-kynurenine + H2O <=> 3-Hydroxyanthranilate + L-Alanine [EC 3.7.1.3]. Catalysed by kynureninase (KYNU, kynU, K01556).
Step 5: 3-Hydroxyanthranilate <=> 2-Amino-3-carboxymuconate semialdehyde. Reaction R02665: 3-Hydroxyanthranilate + Oxygen <=> 2-Amino-3-carboxymuconate semialdehyde [EC 1.13.11.6]. Catalysed by 3-hydroxyanthranilate 3,4-dioxygenase (HAAO, K00452).
Step 6: 2-Amino-3-carboxymuconate semialdehyde <=> Quinolinate. Reaction R04293: Quinolinate + H2O <=> 2-Amino-3-carboxymuconate semialdehyde. Non-enzymatic.
Step 7: Quinolinate <=> Nicotinate D-ribonucleotide. Reaction R03348: Nicotinate D-ribonucleotide + Diphosphate + CO2 <=> Quinolinate + 5-Phospho-alpha-D-ribose 1-diphosphate [EC 2.4.2.19]. Catalysed by nicotinate-nucleotide pyrophosphorylase (carboxylating) (nadC, QPRT, K00767).
Step 8: Nicotinate D-ribonucleotide <=> Deamino-NAD+. Reaction R03005: ATP + Nicotinate D-ribonucleotide <=> Diphosphate + Deamino-NAD+ [EC 2.7.7.1, 2.7.7.18]. Catalysed by nicotinamide-nucleotide adenylyltransferase (nadM, K00952); nicotinate-nucleotide adenylyltransferase (nadD, K00969); nicotinamide mononucleotide adenylyltransferase (NMNAT, K06210); HTH-type transcriptional regulator, transcriptional repressor of NAD biosynthesis genes (nadR, K06211); bifunctional NMN adenylyltransferase/nudix hydrolase (nadM, K13522); nicotinamide-nucleotide adenylyltransferase (POF1, K19785).
Step 9: Deamino-NAD+ <=> NAD+. Reaction R00189: ATP + Deamino-NAD+ + Ammonia <=> AMP + Diphosphate + NAD+ [EC 6.3.1.5, 6.3.5.1]. Catalysed by NAD+ synthase (nadE, K01916). Alternatively: Reaction R00257: ATP + Deamino-NAD+ + L-Glutamine + H2O <=> AMP + Diphosphate + NAD+ + L-Glutamate [EC 6.3.5.1]. Catalysed by NAD+ synthase (glutamine-hydrolysing) (NADSYN1, QNS1, K01950).

Morphine biosynthesis, (S)-reticuline => morphine (module M00944):
Step 1: (S)-Reticuline <=> 1,2-Dehydroreticuline. Reaction R03833: (S)-Reticuline + [Reduced NADPH---hemoprotein reductase] + Oxygen <=> 1,2-Dehydroreticuline + [Oxidized NADPH---hemoprotein reductase] + 2 H2O [EC 1.14.19.54]. Catalysed by 1,2-dehydroreticuline synthase/reductase (REPI, K22093).
Step 2: 1,2-Dehydroreticuline <=> (R)-Reticuline. Reaction R04695: (R)-Reticuline + NADP+ <=> 1,2-Dehydroreticuline + NADPH [EC 1.5.1.27]. Catalysed by 1,2-dehydroreticuline synthase/reductase (REPI, K22093).
Step 3: (R)-Reticuline <=> Salutaridine. Reaction R04696: (R)-Reticuline + [Reduced NADPH---hemoprotein reductase] + Oxygen <=> Salutaridine + [Oxidized NADPH---hemoprotein reductase] + 2 H2O [EC 1.14.19.67]. Catalysed by salutaridine synthase (CYP719B1, K13391).
Step 4: Salutaridine <=> Salutaridinol. Reaction R04697: Salutaridinol + NADP+ <=> Salutaridine + NADPH + H+ [EC 1.1.1.248]. Catalysed by salutaridine reductase (NADPH) (SALR, K13392).
Step 5: Salutaridinol <=> 7-O-Acetylsalutaridinol. Reaction R04723: Acetyl-CoA + Salutaridinol <=> CoA + 7-O-Acetylsalutaridinol [EC 2.3.1.150]. Catalysed by salutaridinol 7-O-acetyltransferase (SALAT, K13393).
Step 6: 7-O-Acetylsalutaridinol <=> Thebaine. Reaction R04769: 7-O-Acetylsalutaridinol <=> Thebaine + Acetate [EC 4.2.99.24]. Catalysed by thebaine synthase (THS, K01742).
Step 7: Thebaine <=> Oripavine. Reaction R05127: Thebaine + 2-Oxoglutarate + Oxygen <=> Oripavine + Formaldehyde + Succinate + CO2 [EC 1.14.11.32]. Catalysed by codeine 3-O-demethylase (CODM, K14975).
Step 8: Oripavine <=> Morphinone. Reaction R03698: Oripavine + 2-Oxoglutarate + Oxygen <=> Morphinone + Formaldehyde + Succinate + CO2 [EC 1.14.11.31]. Catalysed by thebaine 6-O-demethylase (T6ODM, K14976).
Step 9: Morphinone <=> Morphine. Reaction R03592: Morphine + NADP+ <=> Morphinone + NADPH + H+ [EC 1.1.1.218, 1.1.1.247]. Catalysed by morphine 6-dehydrogenase (morA, K03378); codeinone reductase (COR1, K13394).

Thiamine biosynthesis, prokaryotes, AIR (+ DXP/glycine) => TMP/TPP (module M00895):
Step 1: Sulfur-carrier protein <=> Adenylyl-[sulfur-carrier protein]. Reaction R07459 (thiF), as in step 1 of module M00127.
Step 2: Adenylyl-[sulfur-carrier protein] <=> Thiocarboxy-[sulfur-carrier protein]. Reaction R07461 (thiI), as in step 2 of module M00127.
Step 3: New starting compound: Glycine <=> Iminoglycine. Reaction R07463: Glycine + Oxygen <=> Iminoglycine + Hydrogen peroxide [EC 1.4.3.19]. Catalysed by glycine oxidase (thiO, K03153).
Step 4: 1-Deoxy-D-xylulose 5-phosphate + Iminoglycine + Thiocarboxy-[sulfur-carrier protein] <=> 2-[(2R,5Z)-2-Carboxy-4-methylthiazol-5(2H)-ylidene]ethyl phosphate. Reaction R10247 (thiG), as in step 4 of module M00127.
Step 5: 2-[(2R,5Z)-2-Carboxy-4-methylthiazol-5(2H)-ylidene]ethyl phosphate <=> 2-(2-Carboxy-4-methylthiazol-5-yl)ethyl phosphate. Reaction R09977 (tenI), as in step 5 of module M00127.
Step 6: New starting compound: Aminoimidazole ribotide <=> 4-Amino-2-methyl-5-(phosphooxymethyl)pyrimidine. Reaction R03472 (thiC), as in step 6 of module M00127.
Step 7: 4-Amino-2-methyl-5-(phosphooxymethyl)pyrimidine <=> 4-Amino-5-hydroxymethyl-2-methylpyrimidine diphosphate. Reaction R04509 (THI20, thiD, thiDE, thiDN), as in step 7 of module M00127.
Step 8: 4-Amino-5-hydroxymethyl-2-methylpyrimidine diphosphate + 2-(2-Carboxy-4-methylthiazol-5-yl)ethyl phosphate <=> Thiamin monophosphate. Reaction R10712 (thiE, thiDE, THI6, thiDN, thiN), as in step 8 of module M00127.
Step 9: Thiamin monophosphate <=> Thiamin diphosphate. Reaction R00617 (thiL), as in step 9 of module M00127.

Methylcitrate cycle (module M00982):
Step 1: Oxaloacetate + Propanoyl-CoA <=> 2-Methylcitrate. Reaction R00931: 2-Methylcitrate + CoA <=> Propanoyl-CoA + Oxaloacetate + H2O [EC 2.3.3.5]. Catalysed by 2-methylcitrate synthase (prpC, K01659); 2-methylcitrate synthase (MCSA, K27797).
Step 2: 2-Methylcitrate <=> 2-Methyl-trans-aconitate. Reaction R11263: 2-Methylcitrate <=> 2-Methyl-trans-aconitate + H2O [EC 4.2.1.117]. Catalysed by 2-methylcitrate dehydratase (2-methyl-trans-aconitate forming) (acnD, K20455).
Step 3: Reaction R11264: 2-Methyl-trans-aconitate <=> (Z)-But-2-ene-1,2,3-tricarboxylate [EC 5.3.3.-]. Catalysed by 2-methylaconitate isomerase (prpF, K09788).
- Alternative to steps 2-3: 2-Methylcitrate <=> (Z)-But-2-ene-1,2,3-tricarboxylate. Reaction R04424: 2-Methylcitrate <=> (Z)-But-2-ene-1,2,3-tricarboxylate + H2O [EC 4.2.1.79]. Catalysed by 2-methylcitrate dehydratase (prpD, K01720).
Step 4: (Z)-But-2-ene-1,2,3-tricarboxylate <=> (2S,3R)-3-Hydroxybutane-1,2,3-tricarboxylate. Reaction R04425: (2S,3R)-3-Hydroxybutane-1,2,3-tricarboxylate <=> (Z)-But-2-ene-1,2,3-tricarboxylate + H2O [EC 4.2.1.99]. Catalysed by aconitate hydratase 2 / 2-methylisocitrate dehydratase (acnB, K01682); aconitate hydratase A / 2-methylisocitrate dehydratase (acnA, K27802).
Step 5: (2S,3R)-3-Hydroxybutane-1,2,3-tricarboxylate <=> Succinate. Reaction R00409: (2S,3R)-3-Hydroxybutane-1,2,3-tricarboxylate <=> Pyruvate + Succinate [EC 4.1.3.30]. Catalysed by isocitrate/methylisocitrate lyase (ICL, aceA, K01637); methylisocitrate lyase (prpB, K03417).
Step 6: Succinate <=> Fumarate. Reaction R02164 (frdA, SDHA, SDHB, SDHC, SDHD, sdhA, sdhB, sdhC, sdhD, frdB, frdC, frdD, SDH4), as in step 11 of module M00376.
Step 7: Fumarate <=> (S)-Malate. Reaction R01082 (fumD, fumA, fumB, fumC, fumE), as in step 12 of module M00376.
Step 8: (S)-Malate <=> Oxaloacetate. Reaction R00342 (mdh, MDH1, MDH2), as in step 4 of module M00173. Alternatively: Reaction R00361: (S)-Malate + Quinone <=> Oxaloacetate + Hydroquinone [EC 1.1.5.4]. Catalysed by malate dehydrogenase (quinone) (mqo, K00116).

Ubiquinone biosynthesis, eukaryotes, 4-hydroxybenzoate + polyprenyl-PP => ubiquinone (module M00128):
Step 1: 4-Hydroxybenzoate + all-trans-Polyprenyl diphosphate <=> 4-Hydroxy-3-polyprenylbenzoate. Reaction R05000 (ubiA, COQ2), as in step 2 of module M00117.
Step 2: 4-Hydroxy-3-polyprenylbenzoate <=> 3,4-Dihydroxy-5-polyprenylbenzoate. Reaction R08770: 4-Hydroxy-3-polyprenylbenzoate + 2 Reduced [2Fe-2S] ferredoxin + Oxygen + 2 H+ <=> 3,4-Dihydroxy-5-polyprenylbenzoate + 2 Oxidized [2Fe-2S] ferredoxin + H2O [EC 1.14.15.45, 1.14.13.-]. Catalysed by 4-hydroxy-3-polyprenylbenzoate 5-hydroxylase / 2-methoxy-6-polyprenylphenol 4-hydroxylase (COQ6, K06126).
Step 3: 3,4-Dihydroxy-5-polyprenylbenzoate <=> 3-Methoxy-4-hydroxy-5-polyprenylbenzoate. Reaction R08771: 3,4-Dihydroxy-5-polyprenylbenzoate + S-Adenosyl-L-methionine <=> 3-Methoxy-4-hydroxy-5-polyprenylbenzoate + S-Adenosyl-L-homocysteine [EC 2.1.1.114]. Catalysed by polyprenyldihydroxybenzoate methyltransferase / 3-demethylubiquinol 3-O-methyltransferase (COQ3, K00591).
Step 4: 3-Methoxy-4-hydroxy-5-polyprenylbenzoate <=> 2-Polyprenyl-6-methoxyphenol. Reaction R08772: 3-Methoxy-4-hydroxy-5-polyprenylbenzoate <=> 2-Polyprenyl-6-methoxyphenol + CO2 [EC 4.1.1.130, 4.1.1.-]. Catalysed by 4-hydroxy-3-methoxy-5-polyprenylbenzoate decarboxylase (COQ4, K18586).
Step 5: 2-Polyprenyl-6-methoxyphenol <=> 2-Methoxy-6-all-trans-polyprenyl-1,4-benzoquinol. Reaction R13426: 2-Polyprenyl-6-methoxyphenol + 2 Reduced [2Fe-2S] ferredoxin + Oxygen + 2 H+ <=> 2-Methoxy-6-all-trans-polyprenyl-1,4-benzoquinol + 2 Oxidized [2Fe-2S] ferredoxin + H2O [EC 1.14.15.46]. Catalysed by 4-hydroxy-3-polyprenylbenzoate 5-hydroxylase / 2-methoxy-6-polyprenylphenol 4-hydroxylase (COQ6, K06126).
Step 6: 2-Methoxy-6-all-trans-polyprenyl-1,4-benzoquinol <=> 5-Methoxy-2-methyl-3-(all-trans-polyprenyl)benzene-1,4-diol. Reaction R09737 (ubiE, COQ5), as in step 7 of module M00117.
Step 7: 5-Methoxy-2-methyl-3-(all-trans-polyprenyl)benzene-1,4-diol => 2-Polyprenyl-3-methyl-6-methoxy-1,4-benzoquinone. Reaction R13456: 5-Methoxy-2-methyl-3-(all-trans-polyprenyl)benzene-1,4-diol <=> 2-Polyprenyl-3-methyl-6-methoxy-1,4-benzoquinone + 2 H+ + 2 e-.
Step 8: 2-Polyprenyl-3-methyl-6-methoxy-1,4-benzoquinone <=> 2-Polyprenyl-3-methyl-5-hydroxy-6-methoxy-1,4-benzoquinone. Reaction R13408: 2-Polyprenyl-3-methyl-6-methoxy-1,4-benzoquinone + NADH + Oxygen <=> 2-Polyprenyl-3-methyl-5-hydroxy-6-methoxy-1,4-benzoquinone + NAD+ + H2O [EC 1.14.13.253]. Catalysed by 3-demethoxyubiquinone 3-hydroxylase (NADH) (COQ7, K28034).
Step 9: 2-Polyprenyl-3-methyl-5-hydroxy-6-methoxy-1,4-benzoquinone <=> Ubiquinone. Reaction R08781: 2-Polyprenyl-3-methyl-5-hydroxy-6-methoxy-1,4-benzoquinone + S-Adenosyl-L-methionine <=> Ubiquinone + S-Adenosyl-L-homocysteine [EC 2.1.1.64]. Catalysed by polyprenyldihydroxybenzoate methyltransferase / 3-demethylubiquinol 3-O-methyltransferase (COQ3, K00591).

Deoxyribonucleotide biosynthesis, ADP/GDP/CDP/UDP => dATP/dGTP/dCTP/dUTP (module M00053):
Step 1: ADP <=> dADP. Reaction R02017: dADP + Thioredoxin disulfide + H2O <=> Thioredoxin + ADP [EC 1.17.4.1]. Catalysed by ribonucleoside-diphosphate reductase alpha chain (nrdA, nrdE, K00525); ribonucleoside-diphosphate reductase beta chain (nrdB, nrdF, K00526); ribonucleoside-diphosphate reductase subunit M1 (RRM1, K10807); ribonucleoside-diphosphate reductase subunit M2 (RRM2, K10808).
Step 2: dADP <=> dATP. Reaction R01137: ATP + dADP <=> ADP + dATP [EC 2.7.4.6]. Catalysed by nucleoside-diphosphate kinase (ndk, NME, K00940); adenylate/nucleoside-diphosphate kinase (AK9, K18533).
Step 3: New starting compound: GDP <=> dGDP. Reaction R02019: dGDP + Thioredoxin disulfide + H2O <=> GDP + Thioredoxin [EC 1.17.4.1]. Catalysed by ribonucleoside-diphosphate reductase alpha chain (nrdA, nrdE, K00525); ribonucleoside-diphosphate reductase beta chain (nrdB, nrdF, K00526); ribonucleoside-diphosphate reductase subunit M1 (RRM1, K10807); ribonucleoside-diphosphate reductase subunit M2 (RRM2, K10808).
Step 4: dGDP <=> dGTP. Reaction R01857: ATP + dGDP <=> ADP + dGTP [EC 2.7.4.6]. Catalysed by nucleoside-diphosphate kinase (ndk, NME, K00940); adenylate/nucleoside-diphosphate kinase (AK9, K18533).
Step 5: New starting compound: CDP <=> dCDP. Reaction R02024: dCDP + Thioredoxin disulfide + H2O <=> Thioredoxin + CDP [EC 1.17.4.1]. Catalysed by ribonucleoside-diphosphate reductase alpha chain (nrdA, nrdE, K00525); ribonucleoside-diphosphate reductase beta chain (nrdB, nrdF, K00526); ribonucleoside-diphosphate reductase subunit M1 (RRM1, K10807); ribonucleoside-diphosphate reductase subunit M2 (RRM2, K10808).
Step 6: dCDP <=> dCTP. Reaction R02326: ATP + dCDP <=> ADP + dCTP [EC 2.7.4.6]. Catalysed by nucleoside-diphosphate kinase (ndk, NME, K00940); adenylate/nucleoside-diphosphate kinase (AK9, K18533).
Step 7: New starting compound: UDP <=> dUDP. Reaction R02018: dUDP + Thioredoxin disulfide + H2O <=> Thioredoxin + UDP [EC 1.17.4.1]. Catalysed by ribonucleoside-diphosphate reductase alpha chain (nrdA, nrdE, K00525); ribonucleoside-diphosphate reductase beta chain (nrdB, nrdF, K00526); ribonucleoside-diphosphate reductase subunit M1 (RRM1, K10807); ribonucleoside-diphosphate reductase subunit M2 (RRM2, K10808).
Step 8: dUDP <=> dUTP. Reaction R02331: ATP + dUDP <=> ADP + dUTP [EC 2.7.4.6]. Catalysed by nucleoside-diphosphate kinase (ndk, NME, K00940); adenylate/nucleoside-diphosphate kinase (AK9, K18533).

Leucine degradation, leucine => acetoacetate + acetyl-CoA (module M00036):
Step 1: L-Leucine <=> 4-Methyl-2-oxopentanoate. Reaction R01090: L-Leucine + 2-Oxoglutarate <=> 4-Methyl-2-oxopentanoate + L-Glutamate [EC 2.6.1.42, 2.6.1.6, 2.6.1.67]. Catalysed by branched-chain amino acid aminotransferase (ilvE, K00826).
Step 2: 4-Methyl-2-oxopentanoate + Enzyme N6-(lipoyl)lysine => [Dihydrolipoyllysine-residue (2-methylpropanoyl)transferase] S-(3-methylbutanoyl)dihydrolipoyllysine. Reaction R07601: 4-Methyl-2-oxopentanoate + Thiamin diphosphate <=> 3-Methyl-1-hydroxybutyl-ThPP + CO2 [EC 1.2.4.4]. Catalysed by 2-oxoisovalerate dehydrogenase E1 component subunit alpha (BCKDHA, bkdA1, K00166); 2-oxoisovalerate dehydrogenase E1 component subunit beta (BCKDHB, bkdA2, K00167); 2-oxoisovalerate dehydrogenase E1 component (bkdA, K11381). Then: Reaction R07602: 3-Methyl-1-hydroxybutyl-ThPP + Enzyme N6-(lipoyl)lysine <=> [Dihydrolipoyllysine-residue (2-methylpropanoyl)transferase] S-(3-methylbutanoyl)dihydrolipoyllysine + Thiamin diphosphate [EC 1.2.4.4]. Catalysed by 2-oxoisovalerate dehydrogenase E1 component subunit alpha (BCKDHA, bkdA1, K00166); 2-oxoisovalerate dehydrogenase E1 component subunit beta (BCKDHB, bkdA2, K00167); 2-oxoisovalerate dehydrogenase E1 component (bkdA, K11381).
Step 3: [Dihydrolipoyllysine-residue (2-methylpropanoyl)transferase] S-(3-methylbutanoyl)dihydrolipoyllysine <=> 3-Methylbutanoyl-CoA + Enzyme N6-(dihydrolipoyl)lysine. Reaction R04097: 3-Methylbutanoyl-CoA + Enzyme N6-(dihydrolipoyl)lysine <=> CoA + [Dihydrolipoyllysine-residue (2-methylpropanoyl)transferase] S-(3-methylbutanoyl)dihydrolipoyllysine [EC 2.3.1.168]. Catalysed by 2-oxoisovalerate dehydrogenase E2 component (dihydrolipoyl transacylase) (DBT, bkdB, K09699).
Step 4: Enzyme N6-(dihydrolipoyl)lysine <=> Enzyme N6-(lipoyl)lysine. Reaction R07618: Enzyme N6-(dihydrolipoyl)lysine + NAD+ <=> Enzyme N6-(lipoyl)lysine + NADH + H+ [EC 1.8.1.4]. Catalysed by dihydrolipoyl dehydrogenase (DLD, lpd, K00382).
Step 5: From the product of step 3: 3-Methylbutanoyl-CoA <=> 3-Methylcrotonyl-CoA. Reaction R04095: 3-Methylbutanoyl-CoA + FAD <=> 3-Methylcrotonyl-CoA + FADH2 [EC 1.3.8.4, 1.3.8.7]. Catalysed by acyl-CoA dehydrogenase (ACADM, acd, K00249); isovaleryl-CoA dehydrogenase (IVD, ivd, K00253).
Step 6: 3-Methylcrotonyl-CoA <=> 3-Methylglutaconyl-CoA. Reaction R04138: ATP + 3-Methylcrotonyl-CoA + HCO3- <=> ADP + Orthophosphate + 3-Methylglutaconyl-CoA [EC 6.4.1.4]. Catalysed by 3-methylcrotonyl-CoA carboxylase alpha subunit (MCCC1, accA1, K01968); 3-methylcrotonyl-CoA carboxylase beta subunit (MCCC2, accD1, K01969).
Step 7: 3-Methylglutaconyl-CoA <=> (S)-3-Hydroxy-3-methylglutaryl-CoA. Reaction R02085: (S)-3-Hydroxy-3-methylglutaryl-CoA <=> 3-Methylglutaconyl-CoA + H2O [EC 4.2.1.18]. Catalysed by methylglutaconyl-CoA hydratase (AUH, K05607); methylglutaconyl-CoA hydratase (liuC, K13766).
Step 8: (S)-3-Hydroxy-3-methylglutaryl-CoA <=> Acetoacetate. Reaction R01360: (S)-3-Hydroxy-3-methylglutaryl-CoA <=> Acetyl-CoA + Acetoacetate [EC 4.1.3.4]. Catalysed by hydroxymethylglutaryl-CoA lyase (HMGCL, hmgL, K01640).

Castasterone biosynthesis, plants, campesterol => castasterone (module M00371):
Step 1: Campesterol <=> 22alpha-Hydroxy-campesterol. Reaction R07445: Campesterol + Oxygen + [Reduced NADPH---hemoprotein reductase] <=> 22alpha-Hydroxy-campesterol + [Oxidized NADPH---hemoprotein reductase] + H2O [EC 1.14.14.178, 1.14.13.-]. Catalysed by steroid 22S-hydroxylase (CYP90B, DWF4, K09587); steroid 22S-hydroxylase (CYP724, D11, K12639).
Step 2: 22alpha-Hydroxy-campesterol <=> (22S)-22-Hydroxycampest-4-en-3-one. Reaction R07446: 22alpha-Hydroxy-campesterol + [Reduced NADPH---hemoprotein reductase] + Oxygen <=> (22S)-22-Hydroxycampest-4-en-3-one + [Oxidized NADPH---hemoprotein reductase] + 2 H2O [EC 1.14.19.79]. Catalysed by 3beta,22alpha-dihydroxysteroid 3-dehydrogenase (CYP90A1, CPD, K09588).
Step 3: (22S)-22-Hydroxycampest-4-en-3-one <=> 22alpha-Hydroxy-5alpha-campestan-3-one. Reaction R07447: (22S)-22-Hydroxycampest-4-en-3-one + NADPH + H+ <=> 22alpha-Hydroxy-5alpha-campestan-3-one + NADP+ [EC 1.3.1.22]. Catalysed by steroid 5-alpha-reductase (DET2, K09591).
Step 4: 22alpha-Hydroxy-5alpha-campestan-3-one <=> 3-Dehydro-6-deoxoteasterone. Reaction R07791: 22alpha-Hydroxy-5alpha-campestan-3-one + [Reduced NADPH---hemoprotein reductase] + Oxygen <=> 3-Dehydro-6-deoxoteasterone + [Oxidized NADPH---hemoprotein reductase] + H2O [EC 1.14.14.147]. Catalysed by 3-epi-6-deoxocathasterone 23-monooxygenase (CYP90C1, ROT3, K12637); 3-epi-6-deoxocathasterone 23-monooxygenase (CYP90D1, K12638).
Step 5: Reaction R07473: 3-Dehydro-6-deoxoteasterone <=> 6-Deoxotyphasterol.
Step 6: 6-Deoxotyphasterol <=> 6-Deoxocastasterone. Reaction R07474: 6-Deoxotyphasterol + NADPH + H+ + Oxygen <=> 6-Deoxocastasterone + NADP+ + H2O [EC 1.14.-.-]. Catalysed by typhasterol/6-deoxotyphasterol 2alpha-hydroxylase (CYP92A6, K20623).
Step 7: 6-Deoxocastasterone <=> 6alpha-Hydroxycastasterone. Reaction R07450: 6-Deoxocastasterone + Oxygen + [Reduced NADPH---hemoprotein reductase] <=> 6alpha-Hydroxycastasterone + H2O + [Oxidized NADPH---hemoprotein reductase] [EC 1.14.14.179, 1.14.-.-]. Catalysed by brassinosteroid 6-oxygenase (CYP85A1, BR6OX1, K09590); brassinosteroid 6-oxygenase / brassinolide synthase (CYP85A2, BR6OX2, K12640); brassinosteroid 6-oxygenase / brassinolide synthase (CYP85A3, K25959).
Step 8: 6alpha-Hydroxycastasterone <=> Castasterone. Reaction R07451: 6alpha-Hydroxycastasterone + Oxygen + [Reduced NADPH---hemoprotein reductase] <=> Castasterone + 2 H2O + [Oxidized NADPH---hemoprotein reductase] [EC 1.14.14.179, 1.14.-.-]. Catalysed by brassinosteroid 6-oxygenase (CYP85A1, BR6OX1, K09590); brassinosteroid 6-oxygenase / brassinolide synthase (CYP85A2, BR6OX2, K12640); brassinosteroid 6-oxygenase / brassinolide synthase (CYP85A3, K25959).

Gluconeogenesis, oxaloacetate => fructose-6P (module M00003):
Step 1: Oxaloacetate <=> Phosphoenolpyruvate. Reaction R00431: GTP + Oxaloacetate <=> GDP + Phosphoenolpyruvate + CO2 [EC 4.1.1.32]. Catalysed by phosphoenolpyruvate carboxykinase (GTP) (pckA, PCK, K01596). Alternatively: Reaction R00726: ITP + Oxaloacetate <=> IDP + Phosphoenolpyruvate + CO2 [EC 4.1.1.32]. Catalysed by phosphoenolpyruvate carboxykinase (GTP) (pckA, PCK, K01596). Alternatively: Reaction R00341: ATP + Oxaloacetate <=> ADP + Phosphoenolpyruvate + CO2 [EC 4.1.1.49]. Catalysed by phosphoenolpyruvate carboxykinase (ATP) (pckA, K01610).
